Organism: Homo sapiens

Regulation collected from pathway and interaction resources:
1. AR (Androgen receptor) regulates transcription of [this gene product] [HTRIdb; PMID 20610535]
2. GATA2 (Endothelial transcription factor GATA-2) induces transcription of [this gene product] [ORegAnno, DoRothEA confidence D; PMID 22951020]
3. Binding partners, no direction known: CDR2 [HINT, HuRI, IntAct; PMID 33961781, 25416956, 32296183]; CDR2L [HINT, HuRI, IntAct; PMID 33961781, 32296183]; KXD1 [HuRI, IntAct; PMID 25416956, 32296183]

Intercellular roles and location: intracellular

Target: C4orf46
Identifier: Q504U0
Protein name: Renal cancer differentiation gene 1 protein